Pard3 (MGI:MGI:2135608)
GO-CAM causal activity model. Organism: Mus musculus.

Annotated activities:
- Pard3 acts causally upstream of or within wound healing, spreading of cells [PMID 19540120]
- Pard3 acts causally upstream of or within microtubule cytoskeleton organization [PMID 19540120]
- Pard3 acts causally upstream of or within regulation of actin filament-based process [PMID 21685893]
- Pard3 acts causally upstream of or within cell-cell adhesion [PMID 12515806]
- Pard3 acts causally upstream of or within centrosome localization [PMID 19540120]
- Pard3 acts causally upstream of or within apical constriction [PMID 21685893]
- Pard3 has protein binding; input Frmd4a [PMID 20080746]
- Pard3 has protein binding; input Cadm1 [PMID 18055550]
- Pard3 has protein binding; input Jam3 [PMID 18055550]
- Pard3 has protein binding; input Dync1li2 [PMID 19540120]
Other statements:
- Pard3 (located in adherens junction) [PMID 12203721]
- Pard3 (located in apical junction complex) [PMID 22512338]
- Pard3 (located in apical part of cell (part of columnar/cuboidal epithelial cell; part of right lung epithelium)) [PMID 21385765]
- Pard3 (located in apical part of cell (part of epithelial cell of lung; part of left lung epithelium)) [PMID 21385765]
- Pard3 (located in apical part of cell (part of epithelial cell of lung; part of right lung epithelium)) [PMID 21385765]
- Pard3 (located in apical part of cell (part of left lung epithelium; part of columnar/cuboidal epithelial cell)) [PMID 21385765]
- Pard3 (located in bicellular tight junction) [GO_REF:0000008]
- Pard3 (located in cell cortex (part of secondary oocyte)) [PMID 15766746]
- Pard3 (located in cell junction) [PMID 19540120]
- Pard3 (located in cell-cell junction (part of skin)) [PMID 15775979]
- Pard3 (located in cytoplasm (part of primary oocyte)) [PMID 15766746]
- Pard3 (located in spindle (part of primary oocyte)) [PMID 15766746]